Terminal uridylyltransferase 4 (gene ZCCHC11, UniProt Q5TAX3, HMDBP11984, locus 1p32.3); also called TUTase 4, Zinc finger CCHC domain-containing protein 11

Organism: Homo sapiens
EC: 2.7.7.52
Specific function: Uridylyltransferase that acts as a suppressor of microRNA (miRNA) biogenesis by specifically mediating the terminal uridylation of some miRNAs. Catalyzes the 3' uridylation of precursor let-7 (pre-let-7), a miRNA precursor. Uridylated pre-let-7 miRNAs fail to be processed by Dicer and undergo degradation. Degradation of pre-let-7 contributes to the maintenance of embryonic stem (ES) cells and is required for ES cells to maintain pluripotency. Does not bind RNA by itself, recruited to pre-let-7 miRNAs via its interaction with LIN28A and LIN28B. Also catalyzes the 3' uridylation of miR-26A, a miRNA that represses IL6 transcript, leading to abrogate IL6 transcript repression and promote cytokine expression. May also suppress Toll-like receptor-induced NF-kappa-B activity via binding to T2BP. Does not play a role in replication-dependent histone mRNA degradation.

Associated metabolites:
Uridine triphosphate; Pyrophosphate

Gene Ontology:
Biological process: RNA 3'-end processing; regulation of lipopolysaccharide-mediated signaling pathway; pre-miRNA processing; miRNA catabolic process; stem cell maintenance; cytokine production; negative regulation of NF-kappaB transcription factor activity
Cellular component: nucleolus; cytoplasm
Molecular function: nucleic acid binding; RNA uridylyltransferase activity; zinc ion binding; metal ion binding